Curated chemical-gene interactions, Comparative Toxicogenomics Database
Organism: Cavia porcellus

Interactions in context:
- the compound binds to and results in increased activity of ADORA2A protein (PMID 16793905)

Compound: 2-(4-(2-carboxyethyl)phenethylamino)-5'-N-ethylcarboxamidoadenosine (MeSH C061282)
